Pathway: S-adenosylmethioninamine biosynthesis
Organism: Exiguobacterium sp. (strain ATCC BAA-1283 / AT1b)

Class: Amine and polyamine biosynthesis

Sub-pathway: S-adenosylmethioninamine from S-adenosyl-L-methionine
Step 1 of 1: S-adenosylmethionine decarboxylase proenzyme, gene speH (EAT1b_0657), UniProt C4L466, EC 4.1.1.50
  S-adenosyl-L-methionine + H(+) = S-adenosyl 3-(methylsulfanyl)propylamine + CO2 [RHEA:15981]
  Cofactors: pyruvate
  Evidence for the pathway: by sequence model
